Lipopolysaccharides (part 25 of 46)
Homo sapiens, Comparative Toxicogenomics Database, MeSH D008070

- diphenyleneiodonium inhibits the reaction [[Lipopolysaccharides results in increased abundance of Reactive Oxygen Species] which results in increased phosphorylation of MAPK8 protein] (PMID 21391979)
- Eucalyptol inhibits the reaction [Lipopolysaccharides results in decreased expression of and results in decreased phosphorylation of MAPK8 protein] (PMID 23872422)
- eupafolin inhibits the reaction [Lipopolysaccharides results in increased phosphorylation of MAPK8 protein] (PMID 24967690)
- Fluorescein-5-isothiocyanate inhibits the reaction [Lipopolysaccharides results in increased phosphorylation of MAPK8 protein] (PMID 27129696)
- Glucosamine inhibits the reaction [Lipopolysaccharides results in increased phosphorylation of MAPK8 protein] (PMID 20307528)
- imeglimin inhibits the reaction [Lipopolysaccharides results in increased phosphorylation of MAPK8 protein] (PMID 38677784)
- Lipopolysaccharides results in decreased expression of and results in decreased phosphorylation of MAPK8 protein (PMID 23872422)
- [Lipopolysaccharides results in increased abundance of Reactive Oxygen Species] which results in increased phosphorylation of MAPK8 protein (PMID 21391979)
- phthalic anhydride inhibits the reaction [Lipopolysaccharides results in increased phosphorylation of MAPK8 protein] (PMID 27129696)
- pyrazolanthrone inhibits the reaction [Lipopolysaccharides results in increased phosphorylation of MAPK8 protein] (PMID 36849798)
- Sodium Benzoate promotes the reaction [Lipopolysaccharides results in increased phosphorylation of MAPK8 protein] (PMID 36849798)
- TLR2 protein promotes the reaction [Lipopolysaccharides results in increased phosphorylation of MAPK8 protein] (PMID 21112663)
- trichostatin A inhibits the reaction [Lipopolysaccharides results in increased phosphorylation of MAPK8 protein] (PMID 21911040)
- trimellitic anhydride inhibits the reaction [Lipopolysaccharides results in increased phosphorylation of MAPK8 protein] (PMID 27129696)
- 1,6-hexamethylene diisocyanate inhibits the reaction [Lipopolysaccharides results in increased phosphorylation of MAPK9 protein] (PMID 27129696)
- acetovanillone inhibits the reaction [[Lipopolysaccharides results in increased abundance of Reactive Oxygen Species] which results in increased phosphorylation of MAPK9 protein] (PMID 21391979)
- acetovanillone inhibits the reaction [Lipopolysaccharides results in increased phosphorylation of MAPK9 protein] (PMID 24967690)
- Acetylcysteine inhibits the reaction [[Lipopolysaccharides results in increased abundance of Reactive Oxygen Species] which results in increased phosphorylation of MAPK9 protein] (PMID 21391979)
- diphenyleneiodonium inhibits the reaction [[Lipopolysaccharides results in increased abundance of Reactive Oxygen Species] which results in increased phosphorylation of MAPK9 protein] (PMID 21391979)
- Eucalyptol inhibits the reaction [Lipopolysaccharides results in decreased expression of and results in decreased phosphorylation of MAPK9 protein] (PMID 23872422)
- eupafolin inhibits the reaction [Lipopolysaccharides results in increased phosphorylation of MAPK9 protein] (PMID 24967690)
- Fluorescein-5-isothiocyanate inhibits the reaction [Lipopolysaccharides results in increased phosphorylation of MAPK9 protein] (PMID 27129696)
- Lipopolysaccharides results in decreased expression of and results in decreased phosphorylation of MAPK9 protein (PMID 23872422)
- [Lipopolysaccharides results in increased abundance of Reactive Oxygen Species] which results in increased phosphorylation of MAPK9 protein (PMID 21391979)
- MAPK9 gene mutant form inhibits the reaction [Lipopolysaccharides promotes the reaction [TGFB1 results in increased expression of PDGFB mRNA]] (PMID 22004089)
- phthalic anhydride inhibits the reaction [Lipopolysaccharides results in increased phosphorylation of MAPK9 protein] (PMID 27129696)
- trichostatin A inhibits the reaction [Lipopolysaccharides results in increased phosphorylation of MAPK9 protein] (PMID 21911040)
- trimellitic anhydride inhibits the reaction [Lipopolysaccharides results in increased phosphorylation of MAPK9 protein] (PMID 27129696)
- 3-(4-methylphenylsulfonyl)-2-propenenitrile promotes the reaction [Lipopolysaccharides results in increased phosphorylation of and results in increased activity of MAPKAPK2 protein] (PMID 21135123)
- Lipopolysaccharides results in increased phosphorylation of and results in increased activity of MAPKAPK2 protein (PMID 21135123)
- SB 203580 inhibits the reaction [Lipopolysaccharides results in increased phosphorylation of and results in increased activity of MAPKAPK2 protein] (PMID 21135123)
- [NAT10 protein affects the susceptibility to Lipopolysaccharides] which affects the expression of MAPRE1 mRNA (PMID 35877022)
- [S-(1,2-dichlorovinyl)cysteine affects the susceptibility to Lipopolysaccharides] which results in increased expression of MARCHF1 mRNA (PMID 35811015)
- [NAT10 protein affects the susceptibility to Lipopolysaccharides] which affects the expression of MARCKS mRNA (PMID 35877022)
- [S-(1,2-dichlorovinyl)cysteine affects the susceptibility to Lipopolysaccharides] which results in increased expression of MARCKS mRNA (PMID 35811015)
- [S-(1,2-dichlorovinyl)cysteine co-treated with Lipopolysaccharides] results in increased expression of MARCKS mRNA (PMID 35811015)
- S-(1,2-dichlorovinyl)cysteine inhibits the reaction [Lipopolysaccharides results in increased expression of MARCO mRNA] (PMID 35811015)
- S-(1,2-dichlorovinyl)cysteine inhibits the reaction [Lipopolysaccharides results in increased expression of MARK1 mRNA] (PMID 35811015)
- [S-(1,2-dichlorovinyl)cysteine co-treated with Lipopolysaccharides] results in decreased expression of MARVELD1 mRNA (PMID 35811015)
- [S-(1,2-dichlorovinyl)cysteine affects the susceptibility to Lipopolysaccharides] which results in increased expression of MAS1 mRNA (PMID 35811015)
- [S-(1,2-dichlorovinyl)cysteine co-treated with Lipopolysaccharides] results in increased expression of MAS1 mRNA (PMID 35811015)
- [NAT10 protein affects the susceptibility to Lipopolysaccharides] which affects the expression of MAT2A mRNA (PMID 35877022)
- GW 506033X inhibits the reaction [[TNFSF11 protein results in increased susceptibility to Lipopolysaccharides] which results in increased expression of MATK protein] (PMID 27718290)
- [TNFSF11 protein results in increased susceptibility to Lipopolysaccharides] which results in increased expression of MATK protein (PMID 27718290)
- [S-(1,2-dichlorovinyl)cysteine co-treated with Lipopolysaccharides] results in increased expression of MATN1 mRNA (PMID 35811015)
- MAVS protein affects the reaction [Lipopolysaccharides affects the localization of RELA protein] (PMID 27183587)
- MAVS protein affects the reaction [Lipopolysaccharides results in decreased expression of NFKBIA protein] (PMID 27183587)
- MAVS protein affects the reaction [Lipopolysaccharides results in increased expression of SELE mRNA] (PMID 27183587)
- MAVS protein affects the reaction [Lipopolysaccharides results in increased expression of VCAM1 mRNA] (PMID 27183587)
- [S-(1,2-dichlorovinyl)cysteine co-treated with Lipopolysaccharides] results in decreased expression of MB mRNA (PMID 35811015)
- S-(1,2-dichlorovinyl)cysteine inhibits the reaction [Lipopolysaccharides results in increased expression of MB21D2 mRNA] (PMID 35811015)
- [S-(1,2-dichlorovinyl)cysteine co-treated with Lipopolysaccharides] results in decreased expression of MBL1P mRNA (PMID 35811015)
- [S-(1,2-dichlorovinyl)cysteine affects the susceptibility to Lipopolysaccharides] which results in increased expression of MBNL1-AS1 mRNA (PMID 35811015)
- [S-(1,2-dichlorovinyl)cysteine affects the susceptibility to Lipopolysaccharides] which results in increased expression of MBNL2 mRNA (PMID 35811015)
- [S-(1,2-dichlorovinyl)cysteine affects the susceptibility to Lipopolysaccharides] which results in increased expression of MBOAT1 mRNA (PMID 35811015)
- [S-(1,2-dichlorovinyl)cysteine co-treated with Lipopolysaccharides] results in decreased expression of MBOAT1 mRNA (PMID 35811015)
- [S-(1,2-dichlorovinyl)cysteine affects the susceptibility to Lipopolysaccharides] which results in increased expression of MBOAT4 mRNA (PMID 35811015)
- [S-(1,2-dichlorovinyl)cysteine co-treated with Lipopolysaccharides] results in increased expression of MBOAT4 mRNA (PMID 35811015)
- Lipopolysaccharides promotes the reaction [Sevoflurane results in increased expression of MCAM mRNA] (PMID 35953652)
- [S-(1,2-dichlorovinyl)cysteine affects the susceptibility to Lipopolysaccharides] which results in increased expression of MCAM mRNA (PMID 35811015)
- [S-(1,2-dichlorovinyl)cysteine co-treated with Lipopolysaccharides] results in decreased expression of MCEMP1 mRNA (PMID 35811015)
- [S-(1,2-dichlorovinyl)cysteine co-treated with Lipopolysaccharides] results in decreased expression of MCF2L mRNA (PMID 35811015)
- [S-(1,2-dichlorovinyl)cysteine affects the susceptibility to Lipopolysaccharides] which results in increased expression of MCF2L2 mRNA (PMID 35811015)
- [NAT10 protein affects the susceptibility to Lipopolysaccharides] which affects the expression of MCM3 mRNA (PMID 35877022)
- [S-(1,2-dichlorovinyl)cysteine affects the susceptibility to Lipopolysaccharides] which results in increased expression of MCOLN2 mRNA (PMID 35811015)
- [S-(1,2-dichlorovinyl)cysteine co-treated with Lipopolysaccharides] results in increased expression of MCOLN2 mRNA (PMID 35811015)
- [S-(1,2-dichlorovinyl)cysteine affects the susceptibility to Lipopolysaccharides] which results in increased expression of MCTP2 mRNA (PMID 35811015)
- [S-(1,2-dichlorovinyl)cysteine co-treated with Lipopolysaccharides] results in decreased expression of MCUB mRNA (PMID 35811015)
- [S-(1,2-dichlorovinyl)cysteine affects the susceptibility to Lipopolysaccharides] which results in increased expression of MDFI mRNA (PMID 35811015)
- [S-(1,2-dichlorovinyl)cysteine co-treated with Lipopolysaccharides] results in decreased expression of MDFI mRNA (PMID 35811015)
- [NAT10 protein affects the susceptibility to Lipopolysaccharides] which affects the expression of MDH2 mRNA (PMID 35877022)
- [Lipopolysaccharides co-treated with Resveratrol] results in decreased expression of ME1 mRNA (PMID 26667767)
- [S-(1,2-dichlorovinyl)cysteine affects the susceptibility to Lipopolysaccharides] which results in increased expression of MEFV mRNA (PMID 35811015)
- [S-(1,2-dichlorovinyl)cysteine co-treated with Lipopolysaccharides] results in decreased expression of MEFV mRNA (PMID 35811015)
- [S-(1,2-dichlorovinyl)cysteine affects the susceptibility to Lipopolysaccharides] which results in increased expression of MEGF10 mRNA (PMID 35811015)
- [S-(1,2-dichlorovinyl)cysteine affects the susceptibility to Lipopolysaccharides] which results in increased expression of MEIG1 mRNA (PMID 35811015)
- [S-(1,2-dichlorovinyl)cysteine co-treated with Lipopolysaccharides] results in increased expression of MEIG1 mRNA (PMID 35811015)
- [S-(1,2-dichlorovinyl)cysteine affects the susceptibility to Lipopolysaccharides] which results in increased expression of MEIOSIN mRNA (PMID 35811015)
- [S-(1,2-dichlorovinyl)cysteine co-treated with Lipopolysaccharides] results in increased expression of MEIOSIN mRNA (PMID 35811015)
- [S-(1,2-dichlorovinyl)cysteine affects the susceptibility to Lipopolysaccharides] which results in increased expression of MEIS2 mRNA (PMID 35811015)
- S-(1,2-dichlorovinyl)cysteine inhibits the reaction [Lipopolysaccharides results in increased expression of MEOX2 mRNA] (PMID 35811015)
- [S-(1,2-dichlorovinyl)cysteine affects the susceptibility to Lipopolysaccharides] which results in increased expression of MEP1A mRNA (PMID 35811015)
- [S-(1,2-dichlorovinyl)cysteine affects the susceptibility to Lipopolysaccharides] which results in increased expression of MERTK mRNA (PMID 35811015)
- [S-(1,2-dichlorovinyl)cysteine co-treated with Lipopolysaccharides] results in decreased expression of MERTK mRNA (PMID 35811015)
- Lipopolysaccharides promotes the reaction [Propofol results in increased expression of MET mRNA] (PMID 35953652)
- Lipopolysaccharides promotes the reaction [Sevoflurane results in increased expression of MET mRNA] (PMID 35953652)
- S-(1,2-dichlorovinyl)cysteine inhibits the reaction [Lipopolysaccharides results in increased expression of MET mRNA] (PMID 35811015)
- METTL14 protein affects the reaction [Lipopolysaccharides results in increased expression of MIR155HG] (PMID 35438468)
- [S-(1,2-dichlorovinyl)cysteine affects the susceptibility to Lipopolysaccharides] which results in increased expression of METTL14-DT mRNA (PMID 35811015)
- [S-(1,2-dichlorovinyl)cysteine affects the susceptibility to Lipopolysaccharides] which results in increased expression of MFHAS1 mRNA (PMID 35811015)
- [S-(1,2-dichlorovinyl)cysteine affects the susceptibility to Lipopolysaccharides] which results in increased expression of MFSD2A mRNA (PMID 35811015)
- [S-(1,2-dichlorovinyl)cysteine affects the susceptibility to Lipopolysaccharides] which results in increased expression of MGAM mRNA (PMID 35811015)
- [S-(1,2-dichlorovinyl)cysteine affects the susceptibility to Lipopolysaccharides] which results in increased expression of MGAT3 mRNA (PMID 35811015)
- [S-(1,2-dichlorovinyl)cysteine co-treated with Lipopolysaccharides] results in decreased expression of MGAT3 mRNA (PMID 35811015)
- [Lipopolysaccharides co-treated with Resveratrol] results in decreased expression of MGAT4A mRNA (PMID 26667767)
- [S-(1,2-dichlorovinyl)cysteine co-treated with Lipopolysaccharides] results in decreased expression of MGAT4A mRNA (PMID 35811015)
- [S-(1,2-dichlorovinyl)cysteine affects the susceptibility to Lipopolysaccharides] which results in increased expression of MGAT4C mRNA (PMID 35811015)
- [S-(1,2-dichlorovinyl)cysteine co-treated with Lipopolysaccharides] results in increased expression of MGAT4C mRNA (PMID 35811015)
- [S-(1,2-dichlorovinyl)cysteine affects the susceptibility to Lipopolysaccharides] which results in increased expression of MGAT4D mRNA (PMID 35811015)
- [S-(1,2-dichlorovinyl)cysteine co-treated with Lipopolysaccharides] results in increased expression of MGAT4D mRNA (PMID 35811015)
- Lipopolysaccharides promotes the reaction [Propofol results in increased expression of MGAT5 mRNA] (PMID 35953652)
- Lipopolysaccharides promotes the reaction [Sevoflurane results in increased expression of MGAT5 mRNA] (PMID 35953652)
- [S-(1,2-dichlorovinyl)cysteine affects the susceptibility to Lipopolysaccharides] which results in increased expression of MGLL mRNA (PMID 35811015)
- [Lipopolysaccharides co-treated with Tetradecanoylphorbol Acetate] results in decreased expression of MIF mRNA (PMID 9122163)
- [S-(1,2-dichlorovinyl)cysteine affects the susceptibility to Lipopolysaccharides] which results in increased expression of MINDY2 mRNA (PMID 35811015)
- [S-(1,2-dichlorovinyl)cysteine co-treated with Lipopolysaccharides] results in decreased expression of MINDY2 mRNA (PMID 35811015)
- [S-(1,2-dichlorovinyl)cysteine co-treated with Lipopolysaccharides] results in decreased expression of MIR124-1HG mRNA (PMID 35811015)
- [S-(1,2-dichlorovinyl)cysteine affects the susceptibility to Lipopolysaccharides] which results in increased expression of MIR132 mRNA (PMID 35811015)
- 3-(4-methylphenylsulfonyl)-2-propenenitrile inhibits the reaction [Lipopolysaccharides results in increased expression of MIR146A mRNA] (PMID 24863965)
- MYD88 affects the reaction [Lipopolysaccharides results in increased expression of MIR146A mRNA] (PMID 24863965)
- MIR152 mRNA affects the reaction [Lipopolysaccharides results in increased expression of TNF mRNA] (PMID 32583487)
- MIR152 mRNA affects the reaction [Lipopolysaccharides results in increased phosphorylation of STAT3 protein] (PMID 32583487)
- S-(1,2-dichlorovinyl)cysteine inhibits the reaction [Lipopolysaccharides results in increased expression of MIR155HG mRNA] (PMID 35811015)
- MIR17 inhibits the reaction [Lipopolysaccharides results in decreased expression of PCNA protein] (PMID 37483096)
- MIR17 inhibits the reaction [Lipopolysaccharides results in increased secretion of TNF protein] (PMID 37483096)
- TRPM7 protein inhibits the reaction [MIR17 inhibits the reaction [Lipopolysaccharides results in decreased expression of PCNA protein]] (PMID 37483096)
- TRPM7 protein inhibits the reaction [MIR17 inhibits the reaction [Lipopolysaccharides results in increased secretion of TNF protein]] (PMID 37483096)
- [S-(1,2-dichlorovinyl)cysteine affects the susceptibility to Lipopolysaccharides] which results in increased expression of MIR17HG mRNA (PMID 35811015)
- [S-(1,2-dichlorovinyl)cysteine co-treated with Lipopolysaccharides] results in decreased expression of MIR181A2HG mRNA (PMID 35811015)
- MIR181C inhibits the reaction [Lipopolysaccharides results in increased expression of NOS2 protein] (PMID 39358233)
- MIR181C inhibits the reaction [Lipopolysaccharides results in increased expression of PDCD4 protein] (PMID 39358233)
- MIR181C inhibits the reaction [Lipopolysaccharides results in increased expression of TNF protein] (PMID 39358233)
- Oxycodone inhibits the reaction [Lipopolysaccharides results in decreased expression of MIR181C protein] (PMID 39358233)
- Oxycodone inhibits the reaction [PDCD4 protein inhibits the reaction [MIR181C inhibits the reaction [Lipopolysaccharides results in increased expression of NOS2 protein]]] (PMID 39358233)
- Oxycodone inhibits the reaction [PDCD4 protein inhibits the reaction [MIR181C inhibits the reaction [Lipopolysaccharides results in increased expression of TNF protein]]] (PMID 39358233)
- Oxycodone promotes the reaction [MIR181C inhibits the reaction [Lipopolysaccharides results in increased expression of NOS2 protein]] (PMID 39358233)
- Oxycodone promotes the reaction [MIR181C inhibits the reaction [Lipopolysaccharides results in increased expression of PDCD4 protein]] (PMID 39358233)
- Oxycodone promotes the reaction [MIR181C inhibits the reaction [Lipopolysaccharides results in increased expression of TNF protein]] (PMID 39358233)
- PDCD4 protein inhibits the reaction [MIR181C inhibits the reaction [Lipopolysaccharides results in increased expression of NOS2 protein]] (PMID 39358233)
- PDCD4 protein inhibits the reaction [MIR181C inhibits the reaction [Lipopolysaccharides results in increased expression of TNF protein]] (PMID 39358233)
- [S-(1,2-dichlorovinyl)cysteine affects the susceptibility to Lipopolysaccharides] which results in increased expression of MIR193BHG mRNA (PMID 35811015)
- MIR22 inhibits the reaction [Quercetin inhibits the reaction [Lipopolysaccharides results in decreased phosphorylation of STAT3 protein]] (PMID 32329368)
- MIR22 inhibits the reaction [Quercetin inhibits the reaction [Lipopolysaccharides results in increased expression of TP53 protein]] (PMID 32329368)
- Quercetin inhibits the reaction [Lipopolysaccharides results in increased expression of MIR22 mRNA] (PMID 32329368)
- [S-(1,2-dichlorovinyl)cysteine affects the susceptibility to Lipopolysaccharides] which results in increased expression of MIR3142HG mRNA (PMID 35811015)
- [S-(1,2-dichlorovinyl)cysteine co-treated with Lipopolysaccharides] results in increased expression of MIR3142HG mRNA (PMID 35811015)
- [S-(1,2-dichlorovinyl)cysteine affects the susceptibility to Lipopolysaccharides] which results in increased expression of MIR3150BHG mRNA (PMID 35811015)
- [S-(1,2-dichlorovinyl)cysteine co-treated with Lipopolysaccharides] results in increased expression of MIR3150BHG mRNA (PMID 35811015)
- [NAT10 protein affects the susceptibility to Lipopolysaccharides] which affects the expression of MIR3176 mRNA (PMID 35877022)
- [S-(1,2-dichlorovinyl)cysteine co-treated with Lipopolysaccharides] results in decreased expression of MIR3189 mRNA (PMID 35811015)
- MIR335 mRNA inhibits the reaction [Lipopolysaccharides results in increased expression of TNF protein] (PMID 36052886)
- ZNF644 mRNA alternative form inhibits the reaction [MIR335 mRNA inhibits the reaction [Lipopolysaccharides results in increased expression of TNF protein]] (PMID 36052886)
- ZNF644 mRNA alternative form promotes the reaction [Lipopolysaccharides results in decreased expression of MIR335 mRNA] (PMID 36052886)
- [S-(1,2-dichlorovinyl)cysteine affects the susceptibility to Lipopolysaccharides] which results in increased expression of MIR342 mRNA (PMID 35811015)
- S-(1,2-dichlorovinyl)cysteine inhibits the reaction [Lipopolysaccharides results in increased expression of MIR34AHG mRNA] (PMID 35811015)
- [NAT10 protein affects the susceptibility to Lipopolysaccharides] which affects the expression of MIR3685 mRNA (PMID 35877022)
- [Lipopolysaccharides co-treated with Resveratrol] results in decreased expression of MIR3911 mRNA (PMID 26667767)
- [Lipopolysaccharides co-treated with Resveratrol] results in decreased expression of MIR3916 mRNA (PMID 26667767)
- [S-(1,2-dichlorovinyl)cysteine affects the susceptibility to Lipopolysaccharides] which results in increased expression of MIR3945HG mRNA (PMID 35811015)
- [S-(1,2-dichlorovinyl)cysteine co-treated with Lipopolysaccharides] results in increased expression of MIR3945HG mRNA (PMID 35811015)
- [NAT10 protein affects the susceptibility to Lipopolysaccharides] which affects the expression of MIR4442 mRNA (PMID 35877022)
- [S-(1,2-dichlorovinyl)cysteine affects the susceptibility to Lipopolysaccharides] which results in increased expression of MIR4477B mRNA (PMID 35811015)
- [S-(1,2-dichlorovinyl)cysteine co-treated with Lipopolysaccharides] results in decreased expression of MIR4500HG mRNA (PMID 35811015)
- [S-(1,2-dichlorovinyl)cysteine co-treated with Lipopolysaccharides] results in increased expression of MIR4734 mRNA (PMID 35811015)
- [S-(1,2-dichlorovinyl)cysteine co-treated with Lipopolysaccharides] results in decreased expression of MIR503HG mRNA (PMID 35811015)
- [S-(1,2-dichlorovinyl)cysteine affects the susceptibility to Lipopolysaccharides] which results in increased expression of MIR5188 mRNA (PMID 35811015)
- [S-(1,2-dichlorovinyl)cysteine co-treated with Lipopolysaccharides] results in increased expression of MIR5188 mRNA (PMID 35811015)
- [Lipopolysaccharides co-treated with Resveratrol] results in decreased expression of MIR548V mRNA (PMID 26667767)
- [NAT10 protein affects the susceptibility to Lipopolysaccharides] which affects the expression of MIR5581 mRNA (PMID 35877022)
- MIR590 mRNA inhibits the reaction [Lipopolysaccharides results in decreased expression of UBE2I protein] (PMID 33677747)
- MIR590 mRNA inhibits the reaction [Lipopolysaccharides results in increased expression of SCAP protein] (PMID 33677747)
- MIR590 mRNA inhibits the reaction [Lipopolysaccharides results in increased expression of SREBF2 mRNA] (PMID 33677747)
- MIR590 mRNA inhibits the reaction [Lipopolysaccharides results in increased expression of SREBF2 protein] (PMID 33677747)
- MIR590 mRNA inhibits the reaction [Lipopolysaccharides results in increased expression of TLR4 mRNA] (PMID 33677747)
- MIR590 mRNA inhibits the reaction [Lipopolysaccharides results in increased expression of TLR4 protein] (PMID 33677747)
- [Lipopolysaccharides co-treated with Resveratrol] results in decreased expression of MIR622 mRNA (PMID 26667767)
- [NAT10 protein affects the susceptibility to Lipopolysaccharides] which affects the expression of MIR6505 mRNA (PMID 35877022)
- [S-(1,2-dichlorovinyl)cysteine co-treated with Lipopolysaccharides] results in decreased expression of MIR6730 mRNA (PMID 35811015)
- [NAT10 protein affects the susceptibility to Lipopolysaccharides] which affects the expression of MIR6753 mRNA (PMID 35877022)
- [S-(1,2-dichlorovinyl)cysteine affects the susceptibility to Lipopolysaccharides] which results in increased expression of MIR7111 mRNA (PMID 35811015)
- [S-(1,2-dichlorovinyl)cysteine affects the susceptibility to Lipopolysaccharides] which results in increased expression of MIR7976 mRNA (PMID 35811015)
- [S-(1,2-dichlorovinyl)cysteine affects the susceptibility to Lipopolysaccharides] which results in increased expression of MIR9-1HG mRNA (PMID 35811015)
- [S-(1,2-dichlorovinyl)cysteine co-treated with Lipopolysaccharides] results in increased expression of MIR9-1HG mRNA (PMID 35811015)
- 3-(4-methylphenylsulfonyl)-2-propenenitrile inhibits the reaction [Lipopolysaccharides results in increased expression of MIR942 mRNA] (PMID 30097701)
- Lipopolysaccharides promotes the reaction [NFKB1 protein results in increased expression of MIR942 promoter] (PMID 30097701)
- Lipopolysaccharides promotes the reaction [TGFB1 protein results in increased expression of MIR942 mRNA] (PMID 30097701)
- NFKB1 protein affects the reaction [Lipopolysaccharides results in increased expression of MIR942 mRNA] (PMID 30097701)
- TGFB1 protein promotes the reaction [Lipopolysaccharides results in increased expression of MIR942 mRNA] (PMID 30097701)
- [S-(1,2-dichlorovinyl)cysteine affects the susceptibility to Lipopolysaccharides] which results in increased expression of MKNK1-AS1 mRNA (PMID 35811015)
- [S-(1,2-dichlorovinyl)cysteine affects the susceptibility to Lipopolysaccharides] which results in increased expression of MKRN4P mRNA (PMID 35811015)
- [S-(1,2-dichlorovinyl)cysteine co-treated with Lipopolysaccharides] results in increased expression of MKRN4P mRNA (PMID 35811015)
- [S-(1,2-dichlorovinyl)cysteine affects the susceptibility to Lipopolysaccharides] which results in increased expression of MLIP mRNA (PMID 35811015)
- [S-(1,2-dichlorovinyl)cysteine co-treated with Lipopolysaccharides] results in increased expression of MLIP mRNA (PMID 35811015)
- [S-(1,2-dichlorovinyl)cysteine affects the susceptibility to Lipopolysaccharides] which results in increased expression of MLLT6 mRNA (PMID 35811015)
- [S-(1,2-dichlorovinyl)cysteine co-treated with Lipopolysaccharides] results in decreased expression of MLNR mRNA (PMID 35811015)
- [S-(1,2-dichlorovinyl)cysteine affects the susceptibility to Lipopolysaccharides] which results in increased expression of MLPH mRNA (PMID 35811015)
- [S-(1,2-dichlorovinyl)cysteine co-treated with Lipopolysaccharides] results in decreased expression of MLPH mRNA (PMID 35811015)
- [S-(1,2-dichlorovinyl)cysteine co-treated with Lipopolysaccharides] results in decreased expression of MME mRNA (PMID 35811015)
- 2-(2-amino-3-methoxyphenyl)-4H-1-benzopyran-4-one inhibits the reaction [Lipopolysaccharides results in increased secretion of MMP1 protein] (PMID 18625914)
- Berberine inhibits the reaction [Lipopolysaccharides results in increased expression of MMP1 mRNA] (PMID 40010574)
- Berberine inhibits the reaction [Lipopolysaccharides results in increased expression of MMP1 protein] (PMID 40010574)
- dorsomorphin inhibits the reaction [Berberine inhibits the reaction [Lipopolysaccharides results in increased expression of MMP1 mRNA]] (PMID 40010574)
- dorsomorphin inhibits the reaction [Berberine inhibits the reaction [Lipopolysaccharides results in increased expression of MMP1 protein]] (PMID 40010574)
- farnesylthiosalicylic acid inhibits the reaction [Lipopolysaccharides results in increased secretion of MMP1 protein] (PMID 18625914)
- geranylgeranyl pyrophosphate inhibits the reaction [Simvastatin inhibits the reaction [Lipopolysaccharides results in increased expression of MMP1]] (PMID 18625914)
- geranylgeranyl pyrophosphate inhibits the reaction [Simvastatin inhibits the reaction [Lipopolysaccharides results in increased secretion of MMP1 protein]] (PMID 18625914)
- Mevalonic Acid inhibits the reaction [Simvastatin inhibits the reaction [Lipopolysaccharides results in increased secretion of MMP1 protein]] (PMID 18625914)
- NSC 23766 inhibits the reaction [Lipopolysaccharides results in increased secretion of MMP1 protein] (PMID 18625914)
- PGGT1B inhibits the reaction [Lipopolysaccharides results in increased secretion of MMP1 protein] (PMID 18625914)
- PRKAA1 protein promotes the reaction [Berberine inhibits the reaction [Lipopolysaccharides results in increased expression of MMP1 mRNA]] (PMID 40010574)
- PRKAA1 protein promotes the reaction [Berberine inhibits the reaction [Lipopolysaccharides results in increased expression of MMP1 protein]] (PMID 40010574)
- PRKAA2 protein promotes the reaction [Berberine inhibits the reaction [Lipopolysaccharides results in increased expression of MMP1 mRNA]] (PMID 40010574)
- PRKAA2 protein promotes the reaction [Berberine inhibits the reaction [Lipopolysaccharides results in increased expression of MMP1 protein]] (PMID 40010574)
- [S-(1,2-dichlorovinyl)cysteine affects the susceptibility to Lipopolysaccharides] which results in increased expression of MMP1 mRNA (PMID 35811015)
- [S-(1,2-dichlorovinyl)cysteine co-treated with Lipopolysaccharides] results in decreased expression of MMP1 mRNA (PMID 35811015)
- Simvastatin inhibits the reaction [Lipopolysaccharides results in increased expression of MMP1 mRNA] (PMID 18625914)
- Simvastatin inhibits the reaction [Lipopolysaccharides results in increased secretion of MMP1 protein] (PMID 18625914)
- [S-(1,2-dichlorovinyl)cysteine affects the susceptibility to Lipopolysaccharides] which results in increased expression of MMP10 mRNA (PMID 35811015)
- [S-(1,2-dichlorovinyl)cysteine affects the susceptibility to Lipopolysaccharides] which results in increased expression of MMP12 mRNA (PMID 35811015)
- Acetylcysteine inhibits the reaction [Lipopolysaccharides results in increased expression of MMP13 protein] (PMID 34791735)
- Lipopolysaccharides inhibits the reaction [Sevoflurane results in decreased expression of MMP13 mRNA] (PMID 35953652)
- NLRP3 protein promotes the reaction [Lipopolysaccharides results in increased expression of MMP13 protein] (PMID 34791735)
